Text mining of the figure suggests these Homo sapiens genes: LATS1, IL10, TYK2, FRMD6, FGF1, IL6R, WT1, STAT3, BCL2
Text mining of the figure suggests these Mus musculus genes: Lats1, Il10, Tyk2, Frmd6, Fgf1, Jak3, Wt1, Stat3, Bcl2

Caption: miRNAs regulating JAK/STAT3 and Hippo signaling pathways. This schematic depicts the crosstalk between two critical signaling axes. Hippo pathway (Left): Upstream proteins Merlin, KIBRA, FAT, and FRMD6Y phosphorylate and activate Lats1 kinase. Lats1 subsequently phosphorylates YAP/TAZ, sequestering them in the cytoplasm via 14-3-3 binding and preventing TEAD-mediated transcription of downstream genes, including Bcl2, Bcl-xL, CyclinD, and FGF1. The miRNA miR-15a directly targets Lats1 (red inhibition line), derepressing YAP/TAZ nuclear translocation. JAK/STAT3 Pathway (Right): Ligands bind to cytokine receptors IL10R and IL6R, activating Tyk2 and JAK3 kinases. Phosphorylated STAT3 dimerizes, translocates to the nucleus, and drives transcription of target genes, including Bcl2, Bcl-xL, CyclinD, FGF1, and inflammatory mediators. The miRNAs miR-199a-5p, miR-520h, and miR-493-3p interface with pathway components by targeting WT1, IL6R, and IL10R, respectively (note: connection directionality is not specified in the diagram). Pathway Crosstalk: Both pathways converge on the regulation of proliferation and apoptosis-related genes (Bcl2, Bcl-xL, CyclinD, FGF1). The Hippo pathway primarily controls developmental signals, while JAK/STAT3 mediates inflammatory and survival responses
Paper: The Role and Mechanisms of miRNAs on Ovarian Granulosa Cells: A Literature Review. Siyu Chen, et al. Genes (Basel). 2026 Feb;17(2). PMC12940779, F2
Pathway figure: miRNAs regulating JAK/STAT3 and Hippo signaling pathways
